P1,P2-Bis(5'-adenosyl) triphosphate
KEGG compound C04307

Properties
- Formula: C20H27N10O16P3
- Exact mass: 756.0819
- Mol weight: 756.4071

Cross-references
- PubChem: 6965
- ChEBI: 27529
- NIKKAJI: J2.749.657A
